EC 2.7.2.4: aspartate kinase (BRENDA) (part 1 of 6)
Reaction: ATP + L-aspartate = ADP + 4-phospho-L-aspartate
Class: Transferases > Transferring phosphorus-containing groups > Phosphotransferases with a carboxy group as acceptor
Synonyms: AK, AK II, AK-HSDH, AK-HSDH I, AK-R7, AK-ts31d, AK1, AK2, AK3, AKbeta, AKIII, AKsyn, Ask, ASK1, ASK2, Ask_Ect, Ask_LysC, aspartate kinase, aspartate kinase (phosphorylating), aspartate kinase 1, aspartate kinase 2, aspartate kinase 3, aspartate kinase beta, aspartate kinase I, aspartate kinase II, aspartate kinase III, aspartic kinase, aspartokinase, aspartokinase 1-homoserine dehydrogenase 1, aspartokinase I, aspartokinase II, aspartokinase III, aspartokinase-homoserine dehydrogenase, beta-aspartokinase, BT, BTT, CgAK, dap-aspartokinase, HOM3 product, HOM3-R7 product, HOM3-ts31d product, LT-aspartokinase, lysC, MtbAKbeta, Thr-sensitive aspartate kinase, thrA, thrA1, thrA2, XbAK
BRENDA pathways: threonine metabolism
KEGG pathways: Biosynthesis of secondary metabolites; Cysteine and methionine metabolism; Glycine, serine and threonine metabolism; Lysine biosynthesis; Microbial metabolism in diverse environments
MetaCyc pathways: 3-dehydroquinate biosynthesis II (archaea); L-homoserine biosynthesis; L-lysine biosynthesis I; L-lysine biosynthesis II; L-lysine biosynthesis III; L-lysine biosynthesis VI; L-methionine biosynthesis IV; cremeomycin biosynthesis; dipicolinate biosynthesis; ectoine biosynthesis; grixazone biosynthesis; norspermidine biosynthesis; platensimycin biosynthesis; spermidine biosynthesis II

Protein in Escherichia coli: 9723 (ATCC) [Starnes 1972]; Tir 8, derepressed strain of K 12 and mutant Gif 108 [Veron 1972]; K12 [Truffa-Bachi 1973]; studied in [Dawson Funkhouser 1974, Keng 1996, James 2002, Kotaka 2006, Lo 2009, Chen 2011]; lysC (P08660) (gene lysC) [Tong 2014]; lysC (P08660) (strain LATR11 is derived from the wild-type strain Escherichia coli MG1655) [Xu 2016]; thrA (P00561) [Liu 2020]
Natural substrates and products in Escherichia coli: ATP + L-aspartate <=> ADP + 4-phospho-L-aspartate [Starnes 1972, Veron 1972, Truffa-Bachi 1973]; ATP + L-aspartate <=> ADP + 4-phospho-L-aspartate (first step in the branched biosynthetic pathway for the synthesis of L-lysine, L-methionine, L-threonine, L-isoleucine and diaminopimelic acid) [Dawson Funkhouser 1974]; ATP + L-aspartate -> ADP + 4-phospho-L-aspartate (part of the aspartate pathway of amino acid biosynthesis) [James 2002]; ATP + L-aspartate -> ADP + 4-phospho-L-aspartate [Lo 2009, Tong 2014, Liu 2020]
Substrates and products in Escherichia coli: ATP + L-aspartate <=> ADP + 4-phospho-L-aspartate (maximum velocity of the reverse reaction is only one-twelfth that of the forward reaction, but has the advantage of using commercial substrates) [Truffa-Bachi 1973]; ATP + L-aspartate <=> ADP + 4-phospho-L-aspartate [Dawson Funkhouser 1974]; ATP + DL-threo-3-methyl aspartate -> ADP + 3-methyl-4-phosphoaspartate (aspartokinase III) [Keng 1996]; ATP + L-asparagine -> ? (aspartokinase III) [Keng 1996]; ATP + L-aspartate beta-hydroxamate -> ? (aspartokinase III) [Keng 1996]; ATP + L-aspartate beta-methyl ester -> ? (aspartokinase III) [Keng 1996]; ATP + L-aspartic acid 1-benzyl ester -> ? (aspartokinase III) [Keng 1996]; ATP + L-aspartic acid 4-benzyl ester -> ? (aspartokinase III) [Keng 1996]; ATP + L-aspartic acid amide -> ADP + 4-phospho-L-aspartic acid amide (aspartokinase III) [Keng 1996]; ATP + N-acetyl-L-aspartate -> ADP + N-acetyl-4-phospho-L-aspartate (aspartokinase III) [Keng 1996]; ATP + N-chloroacetyl-L-aspartate -> ADP + N-chloroacetyl-4-phospho-L-aspartate (aspartokinase III) [Keng 1996]; ATP + N-formyl-L-aspartate -> ADP + N-formyl-4-phospho-L-aspartate (aspartokinase III) [Keng 1996]; aspartokinase III, D-isomers of the derivatives of aspartic acid, including D-aspartate alpha-benzyl ester and D-aspartate beta-hydroxamate are not substrates regardless of whether the alpha- or the beta-carboxyl group is derivatized, L-cysteine sulfinate and 2-methyl-DL-aspartate are no substrates [Keng 1996]; ATP + L-aspartate -> ADP + 4-phospho-L-aspartate (aspartate kinase activity) [James 2002]; ATP + L-aspartate -> ADP + 4-phospho-L-aspartate [Kotaka 2006, Chen 2011]; the bifunctional enzyme also exhibits L-homoserine dehydrogenase activity, EC 1.1.1.3 [Liu 2020]
Cofactors in Escherichia coli: ATP [Tong 2014, Liu 2020]
Metals and ions in Escherichia coli: Mg2+ [Kotaka 2006]
Inhibitors (-) in Escherichia coli: L-threonine [Starnes 1972, Veron 1972, Truffa-Bachi 1973, Chen 2011]; L-lysine [Truffa-Bachi 1973, Dawson Funkhouser 1974, Chen 2011]; D-aspartate beta-hydroxamate [Keng 1996]; D-aspartic acid 1-benzyl ester [Keng 1996]; Diethyl aminomalonate [Keng 1996]; diethyldicarbonate [Keng 1996]; DL-3-amino-4-hydroxybutyrate methyl ester [Keng 1996]; DL-3-aminobutyrate [Keng 1996]; L-2-aminobutyrate (competitive inhibitor) [Keng 1996]; L-glutamate [Keng 1996]; L-glutamate gamma-methyl ester [Keng 1996]; L-homoserine [Keng 1996]; L-malate [Keng 1996]; L-norvaline [Keng 1996]; malonate [Keng 1996]; N-Acetylimidazole [Keng 1996]; N-ethylmaleimide [Keng 1996]; succinate [Keng 1996]; Tetranitromethane [Keng 1996]; L-threonine (feedback inhibition) [James 2002]; L-lysine (binding of L-lysine to the regulatory ACT1 domain in R-state AKIII instigates a series of changes that release a 'latch', the beta15-alphaK loop, from the catalytic domain, which in turn undergoes large rotational rearrangements, promoting tetramer formation and completion of the transition to the T-state. L-lysine-induced allosteric transition in AKIII involves both destabilizing the R-state and stabilizing the T-state tetramer. Rearrangement of the catalytic domain blocks the ATP-binding site, which is therefore the structural basis for allosteric inhibition of AKIII by L-lysine) [Kotaka 2006]; L-homoserine (inhibits the activity of aspartokinase encoded by metL) [Liu 2020]
Ki in Escherichia coli: 7.7 mM for L-homoserine (pH 8.0, 25°C, aspartokinase III) [Keng 1996]; 14 mM for D-aspartic acid 1-benzyl ester (pH 8.0, 25°C, aspartokinase III) [Keng 1996]; 14 mM for DL-3-amino-4-hydroxybutyrate methyl ester (pH 8.0, 25°C, aspartokinase III) [Keng 1996]; 28 mM for L-2-aminobutyrate (pH 8.0, 25°C, aspartokinase III) [Keng 1996]; 32 mM for L-norvaline (pH 8.0, 25°C, aspartokinase III) [Keng 1996]; 53 mM for L-malate (pH 8.0, 25°C, aspartokinase III) [Keng 1996]; 63 mM for Diethyl aminomalonate (pH 8.0, 25°C, aspartokinase III) [Keng 1996]; 82 mM for L-glutamate gamma-methyl ester (pH 8.0, 25°C, aspartokinase III) [Keng 1996]; 87 mM for D-aspartate beta-hydroxamate (pH 8.0, 25°C, aspartokinase III) [Keng 1996]; 108 mM for malonate (pH 8.0, 25°C, aspartokinase III) [Keng 1996]; 128 mM for L-glutamate (pH 8.0, 25°C, aspartokinase III) [Keng 1996]; 159 mM for succinate (pH 8.0, 25°C, aspartokinase III) [Keng 1996]; 245 mM for DL-3-aminobutyrate (pH 8.0, 25°C, aspartokinase III) [Keng 1996]; 0.33 mM for L-threonine (recombinant wild-type bifunctional holoenzyme, inhibition of asparate kinase activity) [James 2002]
KM in Escherichia coli: 0.18 mM for ATP (aspartokinase I) [Truffa-Bachi 1973]; 1.5 mM for L-aspartate (aspartokinase I) [Truffa-Bachi 1973]; 1.9 mM for ATP (aspartokinase II, 27°C) [Truffa-Bachi 1973]; 2.1 mM for L-aspartate (aspartokinase II, 27°C) [Truffa-Bachi 1973]; 4 mM for ATP (aspartokinase I) [Truffa-Bachi 1973]; 4.7 mM for L-aspartate (aspartokinase III, 27°C) [Truffa-Bachi 1973]; 4.8 mM for ATP (aspartokinase III, 27°C) [Truffa-Bachi 1973]; 0.6 mM for L-aspartate (pH 8.0, 25°C, aspartokinase III) [Keng 1996]; 2.5 mM for L-aspartate beta-benzyl ester (pH 8.0, 25°C, aspartokinase III) [Keng 1996]; 4.9 mM for L-aspartate beta-methyl ester (pH 8.0, 25°C, aspartokinase III) [Keng 1996]; 5.3 mM for L-aspartic acid 1-benzyl ester (pH 8.0, 25°C, aspartokinase III) [Keng 1996]; 13 mM for L-aspartate beta-hydroxamate (pH 8.0, 25°C, aspartokinase III) [Keng 1996]; 16 mM for L-asparagine (pH 8.0, 25°C, aspartokinase III) [Keng 1996]; 41 mM for N-formyl-L-aspartate (pH 8.0, 25°C, aspartokinase III) [Keng 1996]; 48 mM for N-acetyl-L-aspartate (pH 8.0, 25°C, aspartokinase III) [Keng 1996]; 68 mM for N-Chloroacetyl-L-aspartate (pH 8.0, 25°C, aspartokinase III) [Keng 1996]; 147 mM for DL-threo-3-methyl aspartate (pH 8.0, 25°C, aspartokinase III) [Keng 1996]; 184 mM for L-aspartic acid amide (pH 8.0, 25°C, aspartokinase III) [Keng 1996]; 0.51 mM for L-aspartate (recombinant hybrid bifunctional holoenzyme AKIII-HDHI+ containing the interface region, asparate kinase activity) [James 2002]; 0.63 mM for L-aspartate (recombinant wild-type bifunctional holoenzyme, asparate kinase activity) [James 2002]
kcat in Escherichia coli: 14.2 s-1 for L-aspartate (aspartokinase II) [Truffa-Bachi 1973]; 39.2 s-1 for L-aspartate (aspartokinase III) [Truffa-Bachi 1973]; 56.7 s-1 for L-aspartate (aspartokinase I) [Truffa-Bachi 1973]; 0.16 s-1 for L-aspartate (recombinant hybrid bifunctional holoenzyme AKIII-HDHI+ containing the interface region, asparate kinase activity) [James 2002]; 0.39 s-1 for L-aspartate (recombinant wild-type bifunctional holoenzyme, asparate kinase activity) [James 2002]
Specific activity in Escherichia coli: 5.69 µmol/min/mg [Starnes 1972]
Function in Escherichia coli: evolution (the enzyme belongs to class III aspartate kinases) [Tong 2014]; metabolism (aspartate kinase catalyzes the phosphorylation of aspartate to Asp-phosphate, the first step in the aspartate family biosynthesis pathway. The enzyme is feedback regulated) [Tong 2014]
Variants in Escherichia coli: C428R (mutation is not directly involved in L-lysine binding. Mutation located within regulatory domain, participates in the allosteric regulation within regulatory domain. Mutation greatly reduces L-lysine inhibition) [Chen 2011]; E346A (mutation reduces feedback-inhibition of AK1 by L-threonine without significant change in enzymatic activity) [Chen 2011]; E346R (mutation within L-lysine binding site desensitizes AK3 from L-lysine inhibition. Mutant shows reduced L-lysine inhibition) [Chen 2011]; F329R (mutation is not directly involved in L-lysine binding. Mutation located within regulatory domain, participates in the allosteric regulation within regulatory domain. Mutation greatly reduces L-lysine inhibition) [Chen 2011]; G323D (mutation within L-lysine binding site desensitizes AK3 from L-lysine inhibition. Mutant shows reduced L-lysine inhibition) [Chen 2011]; H320A (mutation is not directly involved in L-lysine binding. Mutation located within regulatory domain, participates in the allosteric regulation within regulatory domain. Mutation greatly reduces L-lysine inhibition) [Chen 2011]; I337P (mutation is not directly involved in L-lysine binding. Mutation located within regulatory domain, participates in the allosteric regulation within regulatory domain. Mutation greatly reduces L-lysine inhibition) [Chen 2011]; I344P (mutation reduces feedback-inhibition of AK1 by L-threonine without significant change in enzymatic activity) [Chen 2011]; I427P (mutation reduces feedback-inhibition of AK1 by L-threonine without significant change in enzymatic activity) [Chen 2011]; L325F (mutation within L-lysine binding site desensitizes AK3 from L-lysine inhibition. Mutant shows reduced L-lysine inhibition) [Chen 2011]; M251P (mutation destroys van der Waals interaction significantly which releases L-lysine inhibition) [Chen 2011]; M318I (mutation within L-lysine binding site desensitizes AK3 from L-lysine inhibition. Mutant shows reduced L-lysine inhibition) [Chen 2011]; M417I (mutation is not directly involved in L-lysine binding. Mutation located within regulatory domain, participates in the allosteric regulation within regulatory domain. Mutation greatly reduces L-lysine inhibition) [Chen 2011]; N424A (mutation reduces feedback-inhibition of AK1 by L-threonine without significant change in enzymatic activity) [Chen 2011]; N426A (mutation reduces feedback-inhibition of AK1 by L-threonine without significant change in enzymatic activity) [Chen 2011]
Variants in Escherichia coli: Q351A (mutation reduces feedback-inhibition of AK1 by L-threonine without significant change in enzymatic activity) [Chen 2011]; R305A (mutation destroys van der Waals interaction significantly which releases L-lysine inhibition) [Chen 2011]; R416A (mutation is not directly involved in L-lysine binding. Mutation located within regulatory domain, participates in the allosteric regulation within regulatory domain. Mutation greatly reduces L-lysine inhibition) [Chen 2011]; S315A (mutation is not directly involved in L-lysine binding. Mutation located within regulatory domain, participates in the allosteric regulation within regulatory domain. Mutation greatly reduces L-lysine inhibition) [Chen 2011]; S338L (mutation within L-lysine binding site desensitizes AK3 from L-lysine inhibition. Mutant shows reduced L-lysine inhibition) [Chen 2011]; S345L (mutation within L-lysine binding site desensitizes AK3 from L-lysine inhibition. Mutant shows reduced L-lysine inhibition) [Chen 2011]; T253R (mutation leads to repulse interaction with Arg305 which destroys the allosteric regulation by L-lysine) [Chen 2011]; T344M (mutation is not directly involved in L-lysine binding. Mutation located within regulatory domain, participates in the allosteric regulation within regulatory domain. Mutation greatly reduces L-lysine inhibition) [Chen 2011]; T352I (mutation is not directly involved in L-lysine binding. Mutation located within regulatory domain, participates in the allosteric regulation within regulatory domain. Mutation greatly reduces L-lysine inhibition) [Chen 2011]; V339A (mutation within L-lysine binding site desensitizes AK3 from L-lysine inhibition. Mutant shows reduced L-lysine inhibition) [Chen 2011]; V347M (mutation is not directly involved in L-lysine binding. Mutation located within regulatory domain, participates in the allosteric regulation within regulatory domain. Mutation greatly reduces L-lysine inhibition) [Chen 2011]; V349M (mutation is not directly involved in L-lysine binding. Mutation located within regulatory domain, participates in the allosteric regulation within regulatory domain. Mutation greatly reduces L-lysine inhibition) [Chen 2011]; M318I (mutant enzyme T344M is more conducive to L-lysine production than mutant M318I) [Xu 2016]; T344M (mutant enzyme T344M is more conducive to L-lysine production than mutant M318I) [Xu 2016]; G433R (site-directed mutagenesis, strain HS33/pACYC-pycP458S-thrAG433R-lysC shows increased homoserine dehydrogenase activity (62.4% of the maximum theoretical yield)) [Liu 2020]
Variants in Escherichia coli: key metabolic pathway for construction of an inducer-free L-homoserine-producing strain to maximize the productivity of L-homoserine based on genetic-engineering tools, comparison of L-homoserine production, cell growth, and glucose consumption in different engineered strains, overview. L-Homoserine is a nonessential amino acid for the biosynthesis of L-threonine and L-methionine. It is also an important precursor for the production of isobutanol, 1,4-butanediol, L-phosphinothricin, 2,4-ihydroxybutyrate, and 1,3-propanediol. The initial L-homoserine-producing strain HS1 is obtained by blocking the degradative and competitive pathways and overexpressing thrA (encoding homoserine dehydrogenase) based on an O-succinyl homoserine-producing strain, using the pull-push-block strategy, an efficient method to engineer microorganisms involved in biosynthesizing target products by modifying metabolic networks. L-homoserine-converting pathway-related genes (thrB, encoding homoserine kinase, and metA, encoding homoserine O-succinyltransferase) are successively deleted to block L-homoserine degradation. Gene thrAis overexpressed to push the carbon flux to L-homoserine production. Then, the lysine-auxotrophic strain HS2 is generated by deleting lysA to eliminate a precursor competing metabolic pathway on L-homoserine production. For strengthening the capability of the L-homoserine transport system and the transformation of other toxic intermediate metabolites, gene rhtA, encoding the inner membrane transporter that is involved in the export of L-homoserine, is overexpressed chromosomally by replacing the native promoter with the trc promoter to obtain strain HS3 (Trc-rhtA). The strain shows increased activity. Increase in the L-homoserine export capacity and relieve the growth burden of homoserine-producing strains to enable survival via replacement of the native promoter of the eamA gene by the trc promoter in strain HS4 (Trc-eamA). Two rhtA gene copies (the native rhtA gene and replacement of the lacI gene) and eamA are overexpressed under the trc promoter in the chromosome to construct strain HS5 (DELTAlacI::Trc-rhtA Trc-rhtA Trc-eamA). Under batch culture, strain HS5, with modification of the transport system and construction of a constitutive expression system, can produce 3.14 g/l L-homoserine, which is 54.2% higher than strain HS2 production. In addition, the specific production of strain HS5 is also increased. Repression of candidate genes by the CRISPRi system to further enhance L-homoserine production [Liu 2020]
Variants in Escherichia coli: P458S (site-directed mutagenesis, strain HS33/pACYC-pycP458S-thrAG433R-lysC shows increased homoserine dehydrogenase activity (62.4% of the maximum theoretical yield)) [Liu 2020]
Subunits in Escherichia coli: tetramer (4 * 87500, SDS-PAGE) [Starnes 1972]; tetramer (4 * 80000, aspartokinase-homoserine dehydrogenase complex, sedimentation equlibrium performed on guanidinium chloride dissolved complex) [Starnes 1972, Truffa-Bachi 1973]; tetramer (4 * 48000, SDS-PAGE) [Veron 1972]; dimer (2 * 122000, ultracentrifugation in TES or HEPES buffer) [Truffa-Bachi 1973]; oligomer (? * 60000, high-speed sedimentation equilibrium in 6.0 mM guanidinium chloride) [Truffa-Bachi 1973]; tetramer (4 * 84000, SDS-PAGE) [Truffa-Bachi 1973]; tetramer (4 * 80000-120000, sedimentation in sucrose gradient in absence of threonine) [Truffa-Bachi 1973]; tetramer (4 * 43000, aspartokinase II, equilibrium sedimentation) [Truffa-Bachi 1973]; tetramer (4 * 88000, gel filtration in 6.0 mM guanidinium chloride) [Truffa-Bachi 1973]; tetramer (4 * 66000, ultracentrifugation) [Truffa-Bachi 1973]; tetramer (4 * 46000-50000, SDS-PAGE) [Dawson Funkhouser 1974]; dimer (2 * 50000) [Keng 1996]; tetramer (crystallography) [Kotaka 2006]
Molecular weight in Escherichia coli: 80000 Da (4 * 80000, aspartokinase-homoserine dehydrogenase complex, sedimentation equlibrium performed on guanidinium chloride dissolved complex) [Starnes 1972, Truffa-Bachi 1973]; 87500 Da (4 * 87500, SDS-PAGE) [Starnes 1972]; 334000 Da (native complex, Svedberg equation) [Starnes 1972]; 346000 Da (aspartokinase-homoserine dehydrogenase complex, sedimentation equilibrium) [Starnes 1972]; 48000 Da (4 * 48000, SDS-PAGE) [Veron 1972]; 180000-200000 Da (aspartokinase devoid of homoserine dehydrogenase activity in presence of threonine, gel filtration) [Veron 1972]; 43000 Da (4 * 43000, aspartokinase II, equilibrium sedimentation) [Truffa-Bachi 1973]; 60000 Da (? * 60000, high-speed sedimentation equilibrium in 6.0 mM guanidinium chloride) [Truffa-Bachi 1973]; 66000 Da (4 * 66000, ultracentrifugation) [Truffa-Bachi 1973]; 84000 Da (4 * 84000, SDS-PAGE) [Truffa-Bachi 1973]; 88000 Da (4 * 88000, gel filtration in 6.0 mM guanidinium chloride) [Truffa-Bachi 1973]; 122000 Da (2 * 122000, ultracentrifugation in TES or HEPES buffer) [Truffa-Bachi 1973]; 127000 Da (aspartokinase III, sedimentation equilibrium) [Truffa-Bachi 1973]; 169000 Da (aspartokinase II, equilibrium sedimentation) [Truffa-Bachi 1973]; 358000 Da (light scattering studies) [Truffa-Bachi 1973]; 360000 Da (equilibrium sedimentation) [Truffa-Bachi 1973]; 166000 Da (in presence of KCl and L-lysine at 11°C, sedimentation equilibrium) [Dawson Funkhouser 1974]; 181000 Da (in presence of KCl and L-lysine at 25°C, sedimentation equilibrium) [Dawson Funkhouser 1974]; 50000 Da (2 * 50000) [Keng 1996]
pH optimum in Escherichia coli: 7-9 [Keng 1996]; 7.5 (assay at) [Chen 2011]
pH range in Escherichia coli: 6-11 [Keng 1996]
Temperature optimum in Escherichia coli: 30 °C (assay at) [Chen 2011]
Storage in Escherichia coli: -15°C, aspartokinase II, stable in buffer containing 20% glycerol, remaining 100% active and homogenous for several months [Truffa-Bachi 1973]; 25°C, aspartokinase I, stable at room temperature either in presence of 1.0 mM L-threonine or of 0.15 M KCl [Truffa-Bachi 1973]; -80°C, 150 mM KCl, 20 mM Tris HCl, pH 7.4 [Kotaka 2006]
Crystal structure in Escherichia coli: by sitting drop vapor-diffusion method, AKIII in the inactive T-state with bound feedback allosteric inhibitor L-lysine, to 2.8 A resolution, and in the R-state with L-aspartate and ADP, to 2.5 A resolution, unusual configuration for the regulatory ACT domains, in which ACT2 is inserted into ACT1 rather than the expected tandem repeat [Kotaka 2006]
Cloning in Escherichia coli: lysC geneencoding for AKIII cloned into vector pTZ19U and expressed in the protease-deficient Escherichia coli BL21DE3 [Keng 1996]; both catalytic domains of the enzyme, performing each one of the enzyme activities, are expressed separately with or without the interface region, resulting in increased activity of each domain compared to the wild-type bifunctional holoenzyme, the isolated catalytic domains are no longer allosterically regulated, expression of hybrid holoenzyme AKIII-HDHI+ [James 2002]; into plasmid pET15b, N-terminal His-tagged AKIII transformed into the B834 (DE3) met- strain, untagged AKIII ligated into plasmid pET3d and transformed into Escherichia coli BL21(DE3) pLysS for protein expression [Kotaka 2006]; gene lysC, recombinant coexpression of aspartate kinase and adenylylsulfate reductase genes substantially increases sulfur amino acid levels in transgenic alfalfa, Medicago sativa cv. Baoding by transformation via Agrobacterium tumefaciens strain EHA105, real-time quantitative PCR expression analysis, amino acid contents,overview [Tong 2014]; gene thrA, recombinant overexpression of enzyme mutant G433R in Escherichia coli strain Bl21 [Liu 2020]
Purification in Escherichia coli: aspartokinase-homoserine dehydrogenase complex [Starnes 1972]; aspartokinase devoid of homoserine dehydrogenase activity extracted from mutant Gif 108 [Veron 1972]; aspartokinase III [Truffa-Bachi 1973, Keng 1996]; His-tagged AKIII by nickel affinity chromatography followed by gel filtration, more than 99%, untagged AKIII by gel filtration, more than 98% [Kotaka 2006]
Application in Escherichia coli: food industry (L-lysine, one of the essential amino acids required for nutrition in animals and humans, is widely used in the food industry, medical industry, etc. L-lysine has been mainly produced by microbial fermentation employing mutant strains of bacteria. An L-lysine high-yielding strain is developed by modification of aspartokinase III and dihydrodipicolinate synthetase) [Xu 2016]; medicine (L-lysine, one of the essential amino acids required for nutrition in animals and humans, is widely used in the food industry, medical industry, etc. L-lysine has been mainly produced by microbial fermentation employing mutant strains of bacteria. An L-lysine high-yielding strain is developed by modification of aspartokinase III and dihydrodipicolinate synthetase) [Xu 2016]
Names used in Escherichia coli: aspartokinase 1-homoserine dehydrogenase 1 [Starnes 1972, Veron 1972]; aspartokinase III [Keng 1996, Kotaka 2006, Chen 2011, Xu 2016]; AKIII [Kotaka 2006, Tong 2014]; Ask [Lo 2009]; aspartokinase [Lo 2009]; AK1 [Chen 2011]; AK3 [Chen 2011, Tong 2014]; aspartokinase I [Chen 2011]; lysC [Chen 2011, Tong 2014]; thrA [Chen 2011, Liu 2020]; lysine-sensitive aspartokinase 3 (UniProt) [Tong 2014]; AK III [Xu 2016]; see also EC 1.1.1.3 [Liu 2020]

Protein in Thermus thermophilus: AT-62 [Saiki 1977]; studied in [Kobashi 1999]; chimera composed of the chimeric alpha subunit that comprises the N-terminal catalytic region from Bacillus subtilis AK II and the C-terminal region from Thermus flavus; chimera composed of the chimeric alpha subunit that comprises the N-terminal catalytic region from Bacillus subtilis AK II and the C-terminal region from Thermus flavus, and the beta subunit from Thermus flavus [Kato 2004]; ask (P61489) (ask (P61489): expression in Escherichia coli BL21-CodonPlus(DE3)-RIL cells) [Yoshida 2007a]; ask (P61489) [Yoshida 2009]; ask (P61489) (gene ask) [Wang 2015]
Natural substrates and products in Thermus thermophilus: ATP + L-aspartate <=> ADP + 4-phospho-L-aspartate [Saiki 1977]; ATP + L-aspartate <=> ADP + 4-phospho-L-aspartate (first step of the branched biosynthetic pathway for lysine, threonine, isoleucine and methionine) [Kobashi 1999]; ATP + L-aspartate -> ADP + phospho-L-aspartate [Kato 2004]; ATP + L-aspartate -> ADP + 4-phospho-L-aspartate [Yoshida 2009, Wang 2015]
Substrates and products in Thermus thermophilus: ATP + L-aspartate <=> ADP + 4-phospho-L-aspartate [Kobashi 1999]
Cofactors in Thermus thermophilus: ATP [Wang 2015]
Metals and ions in Thermus thermophilus: Mg2+ (required for activity) [Kobashi 1999]; Mg2+ (required) [Wang 2015]
Activators (+) in Thermus thermophilus: L-threonine (0.01 mM, mutant G135A, activity 110%, mutant R150A, activity 115%) [Kobashi 1999]; L-threonine (enhances activity up to 140% at 0.2 mM) [Kato 2004]
Inhibitors (-) in Thermus thermophilus: L-threonine [Saiki 1977, Kato 2004, Yoshida 2009]; L-lysine (no inhibition is observed) [Kato 2004]; L-threonine (feedback inhibition by the end product) [Yoshida 2007a]
Ki in Thermus thermophilus: 1.11 mM for L-threonine [Kato 2004]; 1.24 mM for L-threonine [Kato 2004]
KM in Thermus thermophilus: 0.19 mM for L-aspartate (pH 7.5, 60°C, mutant A157L) [Kobashi 1999]; 0.27 mM for L-aspartate (pH 7.5, 60°C, mutant E202A) [Kobashi 1999]; 0.27 mM for ATP (pH 7.5, 60°C, mutant G177A) [Kobashi 1999]; 0.29 mM for ATP (pH 7.5, 60°C, mutant G149A) [Kobashi 1999]; 0.32 mM for L-aspartate (pH 7.5, 60°C, mutant Y8A, S12A) [Kobashi 1999]; 0.33 mM for L-aspartate (pH 7.5, 60°C, mutant V39A) [Kobashi 1999]; 0.34 mM for L-aspartate (pH 7.5, 60°C, mutant G177A) [Kobashi 1999]; 0.36 mM for L-aspartate (pH 7.5, 60°C, mutant G149A, G177A) [Kobashi 1999]; 0.37 mM for L-aspartate (pH 7.5, 60°C, mutant I171A) [Kobashi 1999]; 0.39 mM for L-aspartate (pH 7.5, 60°C, mutant T238A) [Kobashi 1999]; 0.41 mM for ATP (pH 7.5, 60°C, mutant G149A) [Kobashi 1999]; 0.41 mM for L-aspartate (pH 7.5, 60°C, mutant S41A) [Kobashi 1999]; 0.42 mM for L-aspartate (pH 7.5, 60°C, mutant G152A, P183A) [Kobashi 1999]; 0.43 mM for ATP (pH 7.5, 60°C, mutant D174A) [Kobashi 1999]; 0.44 mM for ATP (pH 7.5, 60°C, mutant S153A) [Kobashi 1999]; 0.45 mM for ATP (pH 7.5, 60°C, mutant A157L) [Kobashi 1999]; 0.45 mM for L-aspartate (pH 7.5, 60°C, mutant A189L) [Kobashi 1999]; 0.46 mM for ATP (pH 7.5, 60°C, mutant G150A) [Kobashi 1999]; 0.47 mM for L-aspartate (pH 7.5, 60°C, mutant S153A) [Kobashi 1999]; 0.5 mM for ATP (pH 7.5, 60°C, wild-type and mutant G152A) [Kobashi 1999]; 0.52 mM for ATP (pH 7.5, 60°C, mutant S12A, G135A) [Kobashi 1999]; 0.53 mM for L-aspartate (pH 7.5, 60°C, mutant D174A) [Kobashi 1999]; 0.56 mM for ATP (pH 7.5, 60°C, mutant T238A) [Kobashi 1999]; 0.57 mM for ATP (pH 7.5, 60°C, mutant F136A) [Kobashi 1999]; 0.6 mM for ATP (pH 7.5, 60°C, mutant I171A) [Kobashi 1999]; 0.6 mM for L-aspartate (pH 7.5, 60°C, mutant A42S) [Kobashi 1999]; 0.61 mM for L-aspartate (pH 7.5, 60°C, mutant G73A) [Kobashi 1999]; 0.63 mM for ATP (pH 7.5, 60°C, mutant D154N) [Kobashi 1999]; 0.65 mM for L-aspartate (pH 7.5, 60°C, mutant A23L) [Kobashi 1999]; 0.72 mM for ATP (pH 7.5, 60°C, mutant A23L) [Kobashi 1999]; 0.86 mM for ATP (pH 7.5, 60°C, mutant Y8A) [Kobashi 1999]; 0.89 mM for ATP (pH 7.5, 60°C, mutant V39A) [Kobashi 1999]; 0.97 mM for ATP (pH 7.5, 60°C, mutant L148A) [Kobashi 1999]; 0.98 mM for ATP (pH 7.5, 60°C, mutant A189L) [Kobashi 1999]; 1.02 mM for ATP (pH 7.5, 60°C, mutant A42S) [Kobashi 1999]; 1.05 mM for ATP (pH 7.5, 60°C, mutant D154A) [Kobashi 1999]; 1.2 mM for L-aspartate (pH 7.5, 60°C, mutant P183A) [Kobashi 1999]; 1.23 mM for L-aspartate (pH 7.5, 60°C, mutant R150A, D154A) [Kobashi 1999]
KM in Thermus thermophilus: 1.28 mM for ATP (pH 7.5, 60°C, mutant G73A) [Kobashi 1999]; 1.31 mM for L-aspartate (pH 7.5, 60°C, D182A) [Kobashi 1999]; 1.34 mM for L-aspartate (pH 7.5, 60°C, mutant G10A, G135A) [Kobashi 1999]; 1.39 mM for ATP (pH 7.5, 60°C, mutant S41A) [Kobashi 1999]; 1.9 mM for ATP (pH 7.5, 60°C, mutant P183A) [Kobashi 1999]; 2.1 mM for L-aspartate (pH 7.5, 60°C, mutant L148A) [Kobashi 1999]; 2.1 mM for ATP (pH 7.5, 60°C, mutant T47A) [Kobashi 1999]; 2.45 mM for ATP (pH 7.5, 60°C, mutant D182A) [Kobashi 1999]; 3.57 mM for ATP (pH 7.5, 60°C, mutant G10A) [Kobashi 1999]; 5.29 mM for L-aspartate (pH 7.5, 60°C, mutant F136A) [Kobashi 1999]; 19.5 mM for L-aspartate (pH 7.5, 60°C, mutant T47A) [Kobashi 1999]; 3.9 mM for L-aspartate [Kato 2004]; 4.5 mM for ATP [Kato 2004]; 6.9 mM for ATP [Kato 2004]; 10.6 mM for L-aspartate [Kato 2004]
kcat in Thermus thermophilus: 0.8 s-1 for L-aspartate (pH 7.5, 60°C, mutant S41A) [Kobashi 1999]; 0.967 s-1 for L-aspartate (pH 7.5, 60°C, mutant G135A) [Kobashi 1999]; 1.83 s-1 for L-aspartate (pH 7.5, 60°C, mutant R150A, D154A) [Kobashi 1999]; 2.17 s-1 for L-aspartate (pH 7.5, 60°C, mutant D154N, D182A) [Kobashi 1999]; 2.83 s-1 for L-aspartate (pH 7.5, 60°C, mutant G10A) [Kobashi 1999]; 3 s-1 for L-aspartate (pH 7.5, 60°C, mutant D174A) [Kobashi 1999]; 4 s-1 for L-aspartate (pH 7.5, 60°C, mutant E202A) [Kobashi 1999]; 4.33 s-1 for L-aspartate (pH 7.5, 60°C, mutant G152A, P183A) [Kobashi 1999]; 4.67 s-1 for L-aspartate (pH 7.5, 60°C, mutant A157L) [Kobashi 1999]; 6 s-1 for L-aspartate (pH 7.5, 60°C, mutant A189L) [Kobashi 1999]; 6.67 s-1 for L-aspartate (pH 7.5, 60°C, mutant T47A) [Kobashi 1999]; 7.33 s-1 for L-aspartate (pH 7.5, 60°C, mutant T238A) [Kobashi 1999]; 10.8 s-1 for L-aspartate (pH 7.5, 60°C, mutant I171A) [Kobashi 1999]; 12.3 s-1 for L-aspartate (pH 7.5, 60°C, mutant S153A) [Kobashi 1999]; 13.3 s-1 for L-aspartate (pH 7.5, 60°C, mutant G149A, G177A) [Kobashi 1999]; 13.8 s-1 for L-aspartate (pH 7.5, 60°C, mutant Y8A) [Kobashi 1999]; 16.7 s-1 for L-aspartate (pH 7.5, 60°C, mutant F136A) [Kobashi 1999]; 23.2 s-1 for L-aspartate (pH 7.5, 60°C, mutant A42S) [Kobashi 1999]; 23.3 s-1 for L-aspartate (pH 7.5, 60°C, mutant L148A) [Kobashi 1999]; 24.3 s-1 for L-aspartate (pH 7.5, 60°C, mutant A23L) [Kobashi 1999]; 24.7 s-1 for L-aspartate (pH 7.5, 60°C, mutant S12A) [Kobashi 1999]; 25 s-1 for L-aspartate (pH 7.5, 60°C, wild-type) [Kobashi 1999]; 31.7 s-1 for L-aspartate (pH 7.5, 60°C, mutant G73A) [Kobashi 1999]; 32 s-1 for L-aspartate (pH 7.5, 60°C, mutant V39A) [Kobashi 1999]; 11.87 s-1 for ATP [Kato 2004]; 15.25 s-1 for ATP [Kato 2004]
Specific activity in Thermus thermophilus: 58.6 µmol/min/mg [Saiki 1977]; 12 µmol/min/mg [Kobashi 1999]
Function in Thermus thermophilus: evolution (the enzyme belongs to class II aspartate kinases) [Wang 2015]
Variants in Thermus thermophilus: A157L (site-directed mutagenesis) [Kobashi 1999]; A189L (site-directed mutagenesis) [Kobashi 1999]; A23L (site-directed mutagenesis) [Kobashi 1999]; A42S (site-directed mutagenesis) [Kobashi 1999]; D154A (site-directed mutagenesis) [Kobashi 1999]; D154N (site-directed mutagenesis) [Kobashi 1999]; D174A (site-directed mutagenesis) [Kobashi 1999]; D182A (site-directed mutagenesis) [Kobashi 1999]; E202A (site-directed mutagenesis) [Kobashi 1999]; F136A (site-directed mutagenesis) [Kobashi 1999]; G10A (site-directed mutagenesis) [Kobashi 1999]; G135A (site-directed mutagenesis) [Kobashi 1999]; G149A (site-directed mutagenesis) [Kobashi 1999]; G152A (site-directed mutagenesis) [Kobashi 1999]; G177A (site-directed mutagenesis) [Kobashi 1999]; G73A (site-directed mutagenesis) [Kobashi 1999]; I171A (site-directed mutagenesis) [Kobashi 1999]; L148A (site-directed mutagenesis) [Kobashi 1999]; P183A (site-directed mutagenesis) [Kobashi 1999]; R150A (site-directed mutagenesis) [Kobashi 1999]; S12A (site-directed mutagenesis) [Kobashi 1999]; S153A (site-directed mutagenesis) [Kobashi 1999]; S41A (site-directed mutagenesis) [Kobashi 1999]; T238A (site-directed mutagenesis) [Kobashi 1999]; T47A (site-directed mutagenesis) [Kobashi 1999]; V39A (site-directed mutagenesis) [Kobashi 1999]; Y8A (site-directed mutagenesis) [Kobashi 1999]; G10D/G324W (construction of an engineered chimeric mutant enzyme containing the N-terminal catalytic region from Bacillus subtilis AKII and the C-terminal region from Thermus thermophilus AKII, through random mutagenesis and then screened using a high throughput synthetic RNA device which comprises of an L-lysine-sensing riboswitch and a selection module. Of three evolved aspartate kinases, the best mutant BT3 shows 160% increased in vitro activity compared to the wild-type enzyme from Bacillus subtilis. The mutant enzymes is feedback-resistant to L-lysine) [Wang 2015]

References:
[Starnes 1972] Starnes, W.L.; Munk, P.; Maul, S.B.; Cunningham, G.N.; Cox, D.J.; Shive, W. Threonine-sensitive aspartokinase-homoserine dehydrogenase complex, amino acid composition, molecular weight, and subunit composition of the complex (1972), Biochemistry, 11, 677-687.
[Veron 1972] Veron, M.; Falcoz-Kelly, F.; Cohen, G.N. The threonine-sensitive homoserine dehydrogenase and aspartokinase activities of Escherichia coli K12. The two catalytic activities are carried by two independent regions of the polypeptide chain (1972), Eur. J. Biochem., 28, 520-527.
[Truffa-Bachi 1973] Truffa-Bachi, P. Microbial aspartokinases (1973), The Enzymes, 3rd Ed. (Boyer, P. D. , ed. ), 8, 509-553.
[Dawson Funkhouser 1974] Dawson Funkhouser, J.; Abraham, A.; Smith, V.A.; Smith W.G. Kinetic and molecular properties of lysine-sensitive aspartokinase. Factors influencing the lysine-mediated association reaction and their relationship to the cooperativity of lysine inhibition (1974), J. Biol. Chem., 249, 5478-5484.
[Saiki 1977] Saiki, T.; Yamazumi, K.; Arima, K. Aspartokinase of an extreme thermophile Thermus flavus partial purification and some properties (1977), Agric. Biol. Chem., 41, 1651-1655.
[Keng 1996] Keng, Y.F.; Viola, R.E. Specificity of aspartokinase III from Escherichia coli and an examination of important catalytic residues (1996), Arch. Biochem. Biophys., 335, 73-81.
[Kobashi 1999] Kobashi, N.; Nishiyama, M.; Tanokura, M. Kinetic and mutation analyses of aspartate kinase from Thermus flavus (1999), J. Biosci. Bioeng., 87, 739-745.
[James 2002] James, C.L.; Viola, R.E. Production and characterization of bifunctional enzymes. Domain swapping to produce new bifunctional enzymes in the aspartate pathway (2002), Biochemistry, 41, 3720-3725.
[Kato 2004] Kato, C.; Kurihara, T.; Kobashi, N.; Yamane, H.; Nishiyama, M. Conversion of feedback regulation in aspartate kinase by domain exchange (2004), Biochem. Biophys. Res. Commun., 316, 802-808.
[Yoshida 2007a] Yoshida, A.; Tomita, T.; Kuzuyama, T.; Nishiyama, M. Purification, crystallization and preliminary X-ray analysis of the regulatory subunit of aspartate kinase from Thermus thermophilus (2007), Acta Crystallogr. Sect. F, 63, 96-98.
[Kotaka 2006] Kotaka, M.; Ren, J.; Lockyer, M.; Hawkins, A.R.; Stammers, D.K. Structures of R- and T-state Escherichia coli aspartokinase III. Mechanisms of the allosteric transition and inhibition by lysine (2006), J. Biol. Chem., 281, 31544-31552.
[Yoshida 2009] Yoshida, A.; Tomita, T.; Kono, H.; Fushinobu, S.; Kuzuyama, T.; Nishiyama, M. Crystal structures of the regulatory subunit of Thr-sensitive aspartate kinase from Thermus thermophilus (2009), FEBS J., 276, 3124-3136.
[Lo 2009] Lo, C.C.; Bonner, C.A.; Xie, G.; DSouza, M.; Jensen, R.A. Cohesion group approach for evolutionary analysis of aspartokinase, an enzyme that feeds a branched network of many biochemical pathways (2009), Microbiol. Mol. Biol. Rev., 73, 594-651.
[Chen 2011] Chen, Z.; Rappert, S.; Sun, J.; Zeng, A.P. Integrating molecular dynamics and co-evolutionary analysis for reliable target prediction and deregulation of the allosteric inhibition of aspartokinase for amino acid production (2011), J. Biotechnol., 154, 248-254.
[Wang 2015] Wang, J.; Gao, D.; Yu, X.; Li, W.; Qi, Q. Evolution of a chimeric aspartate kinase for L-lysine production using a synthetic RNA device (2015), Appl. Microbiol. Biotechnol., 99, 8527-8536.
[Tong 2014] Tong, Z.; Xie, C.; Ma, L.; Liu, L.; Jin, Y.; Dong, J.; Wang, T. Co-expression of bacterial aspartate kinase and adenylylsulfate reductase genes substantially increases sulfur amino acid levels in transgenic alfalfa (Medicago sativa L.) (2014), PLoS ONE, 9, e88310.
[Xu 2016] Xu, J.; Han, M.; Ren, X.; Zhang, W. Modification of aspartokinase III and dihydrodipicolinate synthetase increases the production of L-lysine in Escherichia coli (2016), Biochem. Eng. J., 114, 79-86 .
[Liu 2020] Liu, P.; Zhang, B.; Yao, Z.H.; Liu, Z.Q.; Zheng, Y.G. Multiplex design of the metabolic network for production of L-homoserine in Escherichia coli (2020), Appl. Environ. Microbiol., 86, e01477-20 .